MNXR105637: Y+LAT2 Utilized transport

Reaction: L-alanine [side 1] + Na(+) [side 1] + L-homoserine [side 2] = L-alanine [side 2] + Na(+) [side 2] + L-homoserine [side 1]
Mass and charge balanced. Transport between compartments.
Compounds:
- L-alanine (MNXM1105732; chebi:57972), C3H7NO2, charge 0, SMILES C[C@H]([NH3+])C(=O)[O-]
- Na(+) (MNXM27; chebi:29101), Na, charge 1, SMILES [Na+]
- L-homoserine (MNXM353; chebi:57476), C4H9NO3, charge 0, SMILES [NH3+][C@@H](CCO)C(=O)[O-]

The same reaction in each source database:
- BiGG r1700 (Y+LAT2 Utilized transport): L-Alanine [cytosol] + Sodium [cytosol] + L-Homoserine [extracellular] = L-Homoserine [cytosol] + L-Alanine [extracellular] + Sodium [extracellular]
- VMH r1700: Sodium [extracellular] + L-alanine [extracellular] + L-homoserine [cytosol] => Sodium [cytosol] + L-alanine [cytosol] + L-homoserine [extracellular]
